Organism: Mus musculus
Source: PhosphoSitePlus regulatory sites

Modified sites with a known effect (1):
- Y199 phosphorylation: SKEYDRLyEEYTRTS | domain PI3K_P85_iSH2 | process: cell cycle regulation; carcinogenesis, induced; cell motility, induced; cell growth, induced; apoptosis, inhibited; signaling pathway regulation | note: PI3K/AKT pathway | PMID 36310322; 36614217

Protein: Pik3r3 (phosphoinositide-3-kinase regulatory subunit 3)
Protein type: Kinase, lipid; Motility/polarity/chemotaxis
UniProt: Q64143
